MNXR104797: Transferrin[Fe(II)]2:NAD+ oxidoreductase

Reaction: NADH (MNXM10) + Transferrin[Fe(III)]2 (MNXM20152) = Transferrin[Fe(II)]2 (MNXM21532) + NAD(+) (MNXM8)
Not balanced or not checked.
Compounds:
- NADH (MNXM10; chebi:57945), C21H27N7O14P2, charge -2, SMILES NC(=O)C1=CN([C@@H]2O[C@H](COP(=O)([O-])OP(=O)([O-])OC[C@H]3O[C@@H](N4C=NC5=C4N=CN=C5N)[C@H](O)[C@@H]3O)[C@@H](O)[C@H]2O)C=CC1
- Transferrin[Fe(III)]2 (MNXM20152; keggC:C03179)
- Transferrin[Fe(II)]2 (MNXM21532; keggC:C03029)
- NAD(+) (MNXM8; chebi:57540), C21H26N7O14P2, charge -1, SMILES NC(=O)C1=CC=C[N+]([C@@H]2O[C@H](COP(=O)([O-])OP(=O)([O-])OC[C@H]3O[C@@H](N4C=NC5=C4N=CN=C5N)[C@H](O)[C@@H]3O)[C@@H](O)[C@H]2O)=C1
EC numbers: 1.16.1.2 (diferric-transferrin reductase)

The same reaction in each source database:
- BiGG TFENFEOR (Transferrin[Fe(II)]2:NAD+ oxidoreductase): Nicotinamide adenine dinucleotide + Transferrin[Fe(II)]2 = H+ + Nicotinamide adenine dinucleotide - reduced + Transferrin[Fe(III)]2
- KEGG R04123 (transferrin[Fe(II)]2:NAD+ oxidoreductase): Transferrin[Fe(II)]2 + NAD+ + H+ <=> Transferrin[Fe(III)]2 + NADH
- ModelSEED rxn06598 (Transferrin[Fe(II)]2:NAD+ oxidoreductase; R04123; transferrin[Fe(II)]2:NAD+ oxidoreductase): NAD + Transferrin[Fe(II)]2 = NADH + H+ + Transferrin[Fe(III)]2
- ModelSEED rxn35410 (transferrin[Fe(II)]2:NAD+ oxidoreductase; R_TFENFEOR; Transferrin[Fe(II)]2:NAD+ oxidoreductase): NADH + H+ + Transferrin[Fe(III)]2 = NAD + Transferrin[Fe(II)]2
